Regulon: PurR regulon
Organism: Streptococcus sanguinis SK36
Source: RegPrecise 3
Regulator type: Transcription factor
Regulation mode: repressor
Size: 13 genes in 5 operons
Method: comparative genomics reconstruction; positions are relative to the first gene's start codon
Biological process: Purine metabolism
Effector: 5-phosphoribosyl 1-pyrophosphate
Regulator family: PurR
Regulator locus tag: SSA_2114
Regulog: PurR - Streptococcaceae

Regulated operons:
- purA. Site: AATTCCGAACTTT at -218 (score 4.5). Genes: purA (SSA_2185): Adenylosuccinate synthetase (EC 6.3.4.4).
- purC-purL-purF-purM-purN-SSA_0034-purH. Site: AAAGGCGAATATT at -16 (score 4.1). Genes: purC (SSA_0028): Phosphoribosylaminoimidazole-succinocarboxamide synthase (EC 6.3.2.6); purL (SSA_0030): Phosphoribosylformylglycinamidine synthase, synthetase subunit (EC 6.3.5.3) / Phosphoribosylformylglycinamidine synthase, glutamine amidotransferase subunit (EC 6.3.5.3); purF (SSA_0031): Amidophosphoribosyltransferase (EC 2.4.2.14); purM (SSA_0032): Phosphoribosylformylglycinamidine cyclo-ligase (EC 6.3.3.1); purN (SSA_0033): Phosphoribosylglycinamide formyltransferase (EC 2.1.2.2); SSA_0034: Hypothetical protein; purH (SSA_0035): IMP cyclohydrolase (EC 3.5.4.10) / Phosphoribosylaminoimidazolecarboxamide formyltransferase (EC 2.1.2.3).
- fhs. Site: TTTCCCGAACATT at -93 (score 4.1). Genes: fhs (SSA_1200): Formate--tetrahydrofolate ligase (EC 6.3.4.3).
- purD-purE-purK. Site: TAAAACGAACGAT at -121 (score 4.5). Genes: purD (SSA_0037): Phosphoribosylamine--glycine ligase (EC 6.3.4.13); purE (SSA_0039): Phosphoribosylaminoimidazole carboxylase catalytic subunit (EC 4.1.1.21); purK (SSA_0040): Phosphoribosylaminoimidazole carboxylase ATPase subunit (EC 4.1.1.21).
- purR. Site: AAAAATGGACATT at -56 (score 3.9). Genes: purR (SSA_2114): Purine metabolism transcriptional regulator PurR, PurR family.
